Enzyme: Deleted entry
EC 3.8.1.1
Class: Hydrolases > Acting on halide bonds > In carbon-halide compounds

Comment
- Deleted entry: alkylhalidase. Covered by EC 3.8.1.5, haloalkane dehalogenase.

History
- EC 3.8.1.1 created 1961, deleted 2020
